Nicotinamide and acute kidney injury
Nicotinamide and acute kidney injury. Miguel Fontecha-Barriuso, et al. Clin Kidney J. 2021 Dec;14(12):2453-2462. PMC8690056, F1

NAD+metabolic pathways. NAD+ production from NAM or from NR consists of two steps, while production from niacin includes three enzymatic reactions and is known as the Preiss–Handler pathway. In contrast, NAD+synthesis from tryptophan through the kynurenine pathway requires six enzymatic steps to yield quinolinic acid, which is then transformed to NAMN that, in turn, is the precursor of NAD+ in the Preiss–Handler pathway. NAD+ levels can be decreased by enzyme such as CD38, CD157 and SARM1 (sterile alpha and Toll/interleukin-1 receptor motif-containing 1). CD38 also degrades NR and NMN []. Tryptophan may also be a source of uraemic toxins, which are either metabolites of the kynurenine pathway or of indole, which is generated by bacterial tryptophanase in the gut.

Automatic matches of the figure's words to Homo sapiens gene names (unchecked): QPRT, NAPRT, NAMPT, CD38, SARM1
